EC 6.1.1.9: valine--tRNA ligase

Reaction catalysed:
- tRNA(Val) + L-valine + ATP = L-valyl-tRNA(Val) + AMP + diphosphate
Other names: valine translase; valyl-tRNA synthetase
Class: Ligases (EC 6.-.-.-) > Forming carbon-oxygen bonds (EC 6.1.-.-) > Ligases forming aminoacyl-tRNA and related compounds (EC 6.1.1.-)
Rhea reactions: tRNA(Val) + L-valine + ATP = L-valyl-tRNA(Val) + AMP + diphosphate (RHEA:10704)
Cofactors recorded on its proteins: Zn(2+) (3)

Swiss-Prot proteins (342 in 336 organisms):
- Acinetobacter baylyi (strain ATCC 33305 / BD413 / ADP1): valS (Q6F8F0)
- Actinobacillus pleuropneumoniae serotype 3 (strain JL03): valS (B0BR94)
- Actinobacillus pleuropneumoniae serotype 5b (strain L20): valS (A3N2F0)
- Actinobacillus pleuropneumoniae serotype 7 (strain AP76): valS (B3GYI3)
- Aeropyrum pernix (strain ATCC 700893 / DSM 11879 / JCM 9820 / NBRC 100138 / K1): valS (Q9YAZ0)
- Agrobacterium fabrum (strain C58 / ATCC 33970) (Agrobacterium tumefaciens (strain C58)): valS (Q8UEN6)
- Alcanivorax borkumensis (strain ATCC 700651 / DSM 11573 / NCIMB 13689 / SK2): valS (Q0VSA8)
- Aliivibrio fischeri (strain ATCC 700601 / ES114) (Vibrio fischeri): valS (Q5E7U0)
- Amoebophilus asiaticus (strain 5a2): valS (B3ETM6)
- Anaplasma marginale (strain St. Maries): valS (Q5P9M8)
- Anoxybacillus flavithermus (strain DSM 21510 / WK1): valS (B7GH39)
- Aquifex aeolicus (strain VF5): valS (O67411)
- Arabidopsis thaliana (Mouse-ear cress): TWN2 (P93736), EMB2247 (F4KE63)
- Archaeoglobus fulgidus (strain ATCC 49558 / DSM 4304 / JCM 9628 / NBRC 100126 / VC-16): valS (O28059)
- Aromatoleum aromaticum (strain DSM 19018 / LMG 30748 / EbN1) (Azoarcus sp. (strain EbN1)): valS (Q5NXL5)
- Azoarcus olearius: valS (A1K9L8)
- Bacillus anthracis: valS (Q81LD3)
- Bacillus cereus (strain ATCC 10987 / NRS 248): valS (Q72ZW8)
- Bacillus cereus (strain ATCC 14579 / DSM 31 / CCUG 7414 / JCM 2152 / NBRC 15305 / NCIMB 9373 / NCTC 2599 / NRRL B-3711): valS (Q817R6)
- Bacillus cereus (strain ZK / E33L): valS (Q633Y6)
- Bacillus licheniformis (strain ATCC 14580 / DSM 13 / JCM 2505 / CCUG 7422 / NBRC 12200 / NCIMB 9375 / NCTC 10341 / NRRL NRS-1264 / Gibson 46): valS (Q65GK8)
- Bacillus subtilis (strain 168): valS (Q05873)
- Bacillus thuringiensis subsp. konkukian (strain 97-27): valS (Q6HD68)
- Bacteroides fragilis (strain ATCC 25285 / DSM 2151 / CCUG 4856 / JCM 11019 / LMG 10263 / NCTC 9343 / Onslow / VPI 2553 / EN-2): valS (Q5LGN1)
- Bacteroides fragilis (strain YCH46): valS (Q64XH6)
- Bacteroides thetaiotaomicron (strain ATCC 29148 / DSM 2079 / JCM 5827 / CCUG 10774 / NCTC 10582 / VPI-5482 / E50): valS (Q89ZM4)
- Bartonella henselae (strain ATCC 49882 / DSM 28221 / CCUG 30454 / Houston 1) (Rochalimaea henselae): valS (Q6G2V3)
- Bartonella quintana (strain Toulouse) (Rochalimaea quintana): valS (Q6FZB1)
- Bdellovibrio bacteriovorus (strain ATCC 15356 / DSM 50701 / NCIMB 9529 / HD100): valS (Q6MQK8)
- Bifidobacterium longum (strain DJO10A): valS (B3DU23)
- Bifidobacterium longum (strain NCC 2705): valS (Q8G777)
- Bifidobacterium longum subsp. infantis (strain ATCC 15697 / DSM 20088 / JCM 1222 / NCTC 11817 / S12): valS (B7GTW0)
- Blochmanniella floridana: valS (Q7VQT2)
- Blochmanniella pennsylvanica (strain BPEN): valS (Q493Z9)
- Bordetella bronchiseptica (strain ATCC BAA-588 / NCTC 13252 / RB50) (Alcaligenes bronchisepticus): valS (Q7WHM6)
- Bordetella parapertussis (strain 12822 / ATCC BAA-587 / NCTC 13253): valS (Q7W6P3)
- Bordetella pertussis (strain Tohama I / ATCC BAA-589 / NCTC 13251): valS (Q7VWK6)
- Borrelia garinii subsp. bavariensis (strain ATCC BAA-2496 / DSM 23469 / PBi) (Borreliella bavariensis): valS (Q660D6)
- Borreliella burgdorferi (strain ATCC 35210 / DSM 4680 / CIP 102532 / B31) (Borrelia burgdorferi): valS (O51680)
- Bradyrhizobium diazoefficiens (strain JCM 10833 / BCRC 13528 / IAM 13628 / NBRC 14792 / USDA 110): valS (Q89LR8)
- Brucella melitensis biotype 1 (strain ATCC 23456 / CCUG 17765 / NCTC 10094 / 16M): valS (Q8YGX8)
- Brucella suis biovar 1 (strain 1330): valS (Q8G0Y3)
- Buchnera aphidicola subsp. Acyrthosiphon pisum (strain APS) (Acyrthosiphon pisum symbiotic bacterium): valS (P57447)
- Buchnera aphidicola subsp. Baizongia pistaciae (strain Bp): valS (Q89AG3)
- Buchnera aphidicola subsp. Schizaphis graminum (strain Sg): valS (Q8K9I1)
- Burkholderia mallei (strain ATCC 23344): valS (Q62KW5)
- Burkholderia pseudomallei (strain K96243): valS (Q63TI8)
- Caenorhabditis elegans: glp-4 (Q9U1Q4)
- Caldanaerobacter subterraneus subsp. tengcongensis (strain DSM 15242 / JCM 11007 / NBRC 100824 / MB4) (Thermoanaerobacter tengcongensis): valS (Q8RBN5)
- Campylobacter jejuni (strain RM1221): valS (Q5HV17)
- Campylobacter jejuni subsp. jejuni serotype O:2 (strain ATCC 700819 / NCTC 11168): valS (Q9PPE4)
- Carboxydothermus hydrogenoformans (strain ATCC BAA-161 / DSM 6008 / Z-2901): valS (Q3AF87)
- Caulobacter vibrioides (strain ATCC 19089 / CIP 103742 / CB 15) (Caulobacter crescentus): valS (Q9A8N3)
- Cereibacter sphaeroides (strain ATCC 17023 / DSM 158 / JCM 6121 / CCUG 31486 / LMG 2827 / NBRC 12203 / NCIMB 8253 / ATH 2.4.1.) (Rhodobacter sphaeroides): valS (Q3J4Z5)
- Cereibacter sphaeroides (strain ATCC 17029 / ATH 2.4.9) (Rhodobacter sphaeroides): valS (A3PHJ6)
- Cereibacter sphaeroides (strain KD131 / KCTC 12085) (Rhodobacter sphaeroides): valS (B9KMT9)
- Chlamydia abortus (strain DSM 27085 / S26/3) (Chlamydophila abortus): valS (Q5L5J6)
- Chlamydia caviae (strain ATCC VR-813 / DSM 19441 / 03DC25 / GPIC) (Chlamydophila caviae): valS (Q822K4)
- Chlamydia felis (strain Fe/C-56) (Chlamydophila felis): valS (Q255D3)
- Chlamydia muridarum (strain MoPn / Nigg): valS (Q9PK91)
- Chlamydia pneumoniae (Chlamydophila pneumoniae): valS (Q9Z987)
- Chlamydia trachomatis serovar A (strain ATCC VR-571B / DSM 19440 / HAR-13): valS (Q3KM60)
- Chlamydia trachomatis serovar D (strain ATCC VR-885 / DSM 19411 / UW-3/Cx): valS (O84304)
- Chlamydia trachomatis serovar L2 (strain ATCC VR-902B / DSM 19102 / 434/Bu): valS (B0B7L8)
- Chlamydia trachomatis serovar L2b (strain UCH-1/proctitis): valS (B0BBT3)
- Chlorobaculum tepidum (strain ATCC 49652 / DSM 12025 / NBRC 103806 / TLS) (Chlorobium tepidum): valS (Q8KC74)
- Christiangramia forsetii (strain DSM 17595 / CGMCC 1.15422 / KT0803) (Gramella forsetii): valS (A0M5I5)
- Chromobacterium violaceum (strain ATCC 12472 / DSM 30191 / JCM 1249 / CCUG 213 / NBRC 12614 / NCIMB 9131 / NCTC 9757 / MK): valS (Q7NUM8)
- Clostridium acetobutylicum (strain ATCC 824 / DSM 792 / JCM 1419 / IAM 19013 / LMG 5710 / NBRC 13948 / NRRL B-527 / VKM B-1787 / 2291 / W): valS (Q97GG8)
- Clostridium perfringens (strain 13 / Type A): valS (Q8XJ42)
- Clostridium tetani (strain Massachusetts / E88): valS (Q891R5)
- Colwellia psychrerythraea (strain 34H / ATCC BAA-681) (Vibrio psychroerythus): valS (Q488M6)
- Corynebacterium diphtheriae (strain ATCC 700971 / NCTC 13129 / Biotype gravis): valS (Q6NFV0)
- Corynebacterium efficiens (strain DSM 44549 / YS-314 / AJ 12310 / JCM 11189 / NBRC 100395): valS (Q8FN65)
- Corynebacterium glutamicum (strain ATCC 13032 / DSM 20300 / JCM 1318 / BCRC 11384 / CCUG 27702 / LMG 3730 / NBRC 12168 / NCIMB 10025 / NRRL B-2784 / 534): valS (Q8NN37)
- Corynebacterium jeikeium (strain K411): valS (Q4JWU8)
- Coxiella burnetii (strain RSA 493 / Nine Mile phase I): valS (Q83DD0)
- Cupriavidus pinatubonensis (strain JMP 134 / LMG 1197) (Cupriavidus necator (strain JMP 134)): valS (Q474E1)
- Cutibacterium acnes (strain DSM 16379 / KPA171202) (Propionibacterium acnes): valS (Q6A7F4)
- Dechloromonas aromatica (strain RCB): valS (Q47BG6)
- Dehalococcoides mccartyi (strain ATCC BAA-2266 / KCTC 15142 / 195) (Dehalococcoides ethenogenes (strain 195)): valS (Q3Z9C5)
- Dehalococcoides mccartyi (strain CBDB1): valS (Q3ZZG9)
- Deinococcus radiodurans (strain ATCC 13939 / DSM 20539 / JCM 16871 / CCUG 27074 / LMG 4051 / NBRC 15346 / NCIMB 9279 / VKM B-1422 / R1): valS (Q9RY06)
- Desulfotalea psychrophila (strain LSv54 / DSM 12343): valS (Q6AMA0)
- Dictyostelium discoideum (Social amoeba): valS1 (Q86KU2), valS2 (Q54I78)
- Ehrlichia canis (strain Jake): valS (Q3YT16)
- Ehrlichia ruminantium (strain Gardel): valS (Q5FF72)
- Ehrlichia ruminantium (strain Welgevonden): valS (Q5HC99)
- Encephalitozoon cuniculi (strain GB-M1) (Microsporidian parasite): ECU04_1140 (Q8SS27)
- Enterococcus faecalis (strain ATCC 700802 / V583): valS (Q82ZW6)
- Escherichia coli (strain K12): valS (P07118)
- Escherichia coli O157:H7: valS (Q8XCB3)
- Escherichia coli O6:H1 (strain CFT073 / ATCC 700928 / UPEC): valS (Q8FAD1)
- Fervidobacterium nodosum (strain ATCC 35602 / DSM 5306 / Rt17-B1): valS (A7HJX5)
- Francisella tularensis subsp. tularensis (strain SCHU S4 / Schu 4): valS (Q5NHZ4)
- Fusobacterium nucleatum subsp. nucleatum (strain ATCC 25586 / DSM 15643 / BCRC 10681 / CIP 101130 / JCM 8532 / KCTC 2640 / LMG 13131 / VPI 4355): valS (Q8RHK3)
- Geobacillus kaustophilus (strain HTA426): valS (Q5KWL3)
- Geobacillus stearothermophilus (Bacillus stearothermophilus): valS (P11931)
- Geobacter sulfurreducens (strain ATCC 51573 / DSM 12127 / PCA): valS (Q74BJ6)
- Gloeobacter violaceus (strain ATCC 29082 / PCC 7421): valS (Q7NCQ9)
- Gluconobacter oxydans (strain 621H) (Gluconobacter suboxydans): valS (Q5FN28)
- Granulibacter bethesdensis (strain ATCC BAA-1260 / CGDNIH1): valS (Q0BTM1)
- Haemophilus ducreyi (strain 35000HP / ATCC 700724): valS (Q7VN93)
- Haemophilus influenzae (strain 86-028NP): valS (Q4QKA4)
- Haemophilus influenzae (strain ATCC 51907 / DSM 11121 / KW20 / Rd): valS (P43834)
- Haemophilus influenzae (strain PittEE): valS (A5UBZ9)
- Haemophilus influenzae (strain PittGG): valS (A5UEN9)
- Haemophilus parainfluenzae: valS (P36432)
- Halalkalibacterium halodurans (strain ATCC BAA-125 / DSM 18197 / FERM 7344 / JCM 9153 / C-125) (Bacillus halodurans): valS (Q9K8G8)
- Haloarcula marismortui (strain ATCC 43049 / DSM 3752 / JCM 8966 / VKM B-1809) (Halobacterium marismortui): valS (Q5V1H0)
- Halobacterium salinarum (strain ATCC 29341 / DSM 671 / R1): valS (B0R841)
- Halobacterium salinarum (strain ATCC 700922 / JCM 11081 / NRC-1) (Halobacterium halobium): valS (Q9HMG9)
- Helicobacter hepaticus (strain ATCC 51449 / 3B1): valS (Q7VHN2)
- Helicobacter pylori (strain ATCC 700392 / 26695) (Campylobacter pylori): valS (P56000)
- Helicobacter pylori (strain J99 / ATCC 700824) (Campylobacter pylori J99): valS (Q9ZK61)
- Herminiimonas arsenicoxydans: valS (A4G1V2)
- Histophilus somni (strain 2336) (Haemophilus somnus): valS (B0USP0)
- Homo sapiens (Human): VARS1 (P26640), VARS2 (Q5ST30)
- Idiomarina loihiensis (strain ATCC BAA-735 / DSM 15497 / L2-TR): valS (Q5QY15)
- Janthinobacterium sp. (strain Marseille) (Minibacterium massiliensis): valS (A6SUQ8)
- Lacticaseibacillus casei (Lactobacillus casei): valS (P36420)
- Lactiplantibacillus plantarum (strain ATCC BAA-793 / NCIMB 8826 / WCFS1) (Lactobacillus plantarum): valS (Q88UX7)
- Lactobacillus acidophilus (strain ATCC 700396 / NCK56 / N2 / NCFM): valS (Q5FKW5)
- Lactobacillus johnsonii (strain CNCM I-12250 / La1 / NCC 533): valS (Q74JZ8)
- Lactococcus lactis subsp. lactis (strain IL1403) (Streptococcus lactis): valS (Q9CDP6)
- Laribacter hongkongensis (strain HLHK9): valS (C1D6J9)
- Latilactobacillus sakei subsp. sakei (strain 23K) (Lactobacillus sakei subsp. sakei): valS (Q38XD1)
- Legionella pneumophila (strain Lens): valS (Q5WYI0)
- Legionella pneumophila (strain Paris): valS (Q5X728)
- Legionella pneumophila subsp. pneumophila (strain Philadelphia 1 / ATCC 33152 / DSM 7513): valS (Q5ZXL2)
- Leifsonia xyli subsp. xyli (strain CTCB07): valS (Q6AFZ2)
- Leptospira interrogans serogroup Icterohaemorrhagiae serovar Lai (strain 56601): valS (Q8EZT8)
- Leptospira interrogans serogroup Icterohaemorrhagiae serovar copenhageni (strain Fiocruz L1-130): valS (Q72V30)
- Listeria innocua serovar 6a (strain ATCC BAA-680 / CLIP 11262): valS (Q92BG2)
- Listeria monocytogenes serotype 4b (strain F2365): valS (Q71ZB6)
- Listeria monocytogenes serovar 1/2a (strain ATCC BAA-679 / EGD-e): valS (Q8Y6X9)
- Macaca mulatta (Rhesus macaque): VARS2 (Q5TM74)
- Malacoplasma penetrans (strain HF-2) (Mycoplasma penetrans): valS (Q8EX08)
- Mannheimia succiniciproducens (strain KCTC 0769BP / MBEL55E): valS (Q65S97)
- Mesomycoplasma hyopneumoniae (strain 232) (Mycoplasma hyopneumoniae): valS (Q5ZZL4)
- Mesomycoplasma hyopneumoniae (strain 7448) (Mycoplasma hyopneumoniae): valS (Q4A755)
- Mesomycoplasma hyopneumoniae (strain J / ATCC 25934 / NCTC 10110) (Mycoplasma hyopneumoniae): valS (Q4A917)
- Mesoplasma florum (strain ATCC 33453 / NBRC 100688 / NCTC 11704 / L1) (Acholeplasma florum): valS (Q6F1B1)
- Mesorhizobium japonicum (strain LMG 29417 / CECT 9101 / MAFF 303099) (Mesorhizobium loti (strain MAFF 303099)): valS (Q98LB1)
- Methanocaldococcus jannaschii (strain ATCC 43067 / DSM 2661 / JAL-1 / JCM 10045 / NBRC 100440) (Methanococcus jannaschii): valS (Q58413)
- Methanococcus maripaludis (strain DSM 14266 / JCM 13030 / NBRC 101832 / S2 / LL): valS (Q6LZP0)
- Methanopyrus kandleri (strain AV19 / DSM 6324 / JCM 9639 / NBRC 100938): valS (Q8TVG5)
- Methanosarcina acetivorans (strain ATCC 35395 / DSM 2834 / JCM 12185 / C2A): valS (Q8TLI4)
- Methanosarcina barkeri (strain Fusaro / DSM 804): valS (Q46B32)
- Methanosarcina mazei (strain ATCC BAA-159 / DSM 3647 / Goe1 / Go1 / JCM 11833 / OCM 88) (Methanosarcina frisia): valS (Q8Q024)
- Methanothermobacter thermautotrophicus (strain ATCC 29096 / DSM 1053 / JCM 10044 / NBRC 100330 / Delta H) (Methanobacterium thermoautotrophicum): valS (O26861)
- Methanothrix thermoacetophila (strain DSM 6194 / JCM 14653 / NBRC 101360 / PT) (Methanosaeta thermophila): valS (A0B7C2)
- Methylococcus capsulatus (strain ATCC 33009 / NCIMB 11132 / Bath): valS (Q606C1)
- Mus musculus (Mouse): Vars1 (Q9Z1Q9), Vars2 (Q3U2A8)
- Mycobacterium bovis (strain ATCC BAA-935 / AF2122/97): valS (P67600)
- Mycobacterium leprae (strain TN): valS (Q9CBY7)
- Mycobacterium tuberculosis (strain ATCC 25618 / H37Rv): valS (P9WFS9)
- Mycobacterium tuberculosis (strain CDC 1551 / Oshkosh): valS (P9WFS8)
- Mycolicibacterium paratuberculosis (strain ATCC BAA-968 / K-10) (Mycobacterium paratuberculosis): valS (Q73XN8)
- Mycoplasma mobile (strain ATCC 43663 / 163K / NCTC 11711) (Mesomycoplasma mobile): valS (Q6KID2)
- Mycoplasma mycoides subsp. mycoides SC (strain CCUG 32753 / NCTC 10114 / PG1): valS (Q6MTU2)
- Mycoplasmoides gallisepticum (strain R(low / passage 15 / clone 2)) (Mycoplasma gallisepticum): valS (Q7NAR7)
- Mycoplasmoides genitalium (strain ATCC 33530 / DSM 19775 / NCTC 10195 / G37) (Mycoplasma genitalium): valS (P47576)
- Mycoplasmoides pneumoniae (strain ATCC 29342 / M129 / Subtype 1) (Mycoplasma pneumoniae): valS (P75304)
- Mycoplasmopsis pulmonis (strain UAB CTIP) (Mycoplasma pulmonis): valS (Q98QV4)
- Mycoplasmopsis synoviae (strain 53) (Mycoplasma synoviae): valS (Q4A6B0)
- Nanoarchaeum equitans (strain Kin4-M): valS (Q74NF3)
- Natronomonas pharaonis (strain ATCC 35678 / DSM 2160 / CIP 103997 / JCM 8858 / NBRC 14720 / NCIMB 2260 / Gabara) (Halobacterium pharaonis): valS (Q3IUE5)
- Neisseria gonorrhoeae (strain ATCC 700825 / FA 1090): valS (Q5F5W0)
- Neisseria meningitidis serogroup A / serotype 4A (strain DSM 15465 / Z2491): valS (Q9JX22)
- Neisseria meningitidis serogroup B (strain ATCC BAA-335 / MC58): valS (Q9K1H7)
- Neurospora crassa (strain ATCC 24698 / 74-OR23-1A / CBS 708.71 / DSM 1257 / FGSC 987): cyt-20 (P28350)
- Nitratidesulfovibrio vulgaris (strain ATCC 29579 / DSM 644 / CCUG 34227 / NCIMB 8303 / VKM B-1760 / Hildenborough) (Desulfovibrio vulgaris): valS (Q72E47)
- Nitratiruptor sp. (strain SB155-2): valS (A6Q3R4)
- Nitrobacter winogradskyi (strain ATCC 25391 / DSM 10237 / CIP 104748 / NCIMB 11846 / Nb-255): valS (Q3SSP4)
- Nitrosococcus oceani (strain ATCC 19707 / BCRC 17464 / JCM 30415 / NCIMB 11848 / C-107): valS (Q3JC50)
- Nitrosomonas europaea (strain ATCC 19718 / CIP 103999 / KCTC 2705 / NBRC 14298): valS (Q82X51)
- Nitrosomonas eutropha (strain DSM 101675 / C91 / Nm57): valS (Q0AIF2)
- Nitrosospira multiformis (strain ATCC 25196 / NCIMB 11849 / C 71): valS (Q2YB22)
- Nocardia farcinica (strain IFM 10152): valS (Q5Z048)
- Nostoc sp. (strain PCC 7120 / SAG 25.82 / UTEX 2576): valS (Q8YX97)
- Oceanobacillus iheyensis (strain DSM 14371 / CIP 107618 / JCM 11309 / KCTC 3954 / HTE831): valS (Q8EPN2)
- Onion yellows phytoplasma (strain OY-M): valS (Q6YRJ6)
- Orientia tsutsugamushi (strain Boryong) (Rickettsia tsutsugamushi): valS (A5CCE0)
- Parabacteroides distasonis (strain ATCC 8503 / DSM 20701 / CIP 104284 / JCM 5825 / NCTC 11152): valS (A6LIG7)
- Parasynechococcus marenigrum (strain WH8102): valS (Q7U3N4)
- Pasteurella multocida (strain Pm70): valS (Q9CMK5)
- Pectobacterium atrosepticum (strain SCRI 1043 / ATCC BAA-672) (Erwinia carotovora subsp. atroseptica): valS (Q6DA54)
- Pelagibacter ubique (strain HTCC1062): valS (Q4FM20)
- Petrotoga mobilis (strain DSM 10674 / SJ95): valS (A9BIJ7)
- Phocaeicola vulgatus (strain ATCC 8482 / DSM 1447 / JCM 5826 / CCUG 4940 / NBRC 14291 / NCTC 11154) (Bacteroides vulgatus): valS (A6L3G7)
- Photobacterium profundum (strain SS9): valS (Q6LUW1)
- Photorhabdus laumondii subsp. laumondii (strain DSM 15139 / CIP 105565 / TT01) (Photorhabdus luminescens subsp. laumondii): valS (Q7MZ25)
- Picrophilus torridus (strain ATCC 700027 / DSM 9790 / JCM 10055 / NBRC 100828 / KAW 2/3): valS (Q6L1N5)
- Porphyromonas gingivalis (strain ATCC 33277 / DSM 20709 / CIP 103683 / JCM 12257 / NCTC 11834 / 2561): valS (B2RK53)
- Porphyromonas gingivalis (strain ATCC BAA-308 / W83): valS (Q7MVD7)
- Prochlorococcus marinus (strain MIT 9313): valS (Q7TUI9)
- Prochlorococcus marinus (strain NATL2A): valS (Q46IA7)
- Prochlorococcus marinus (strain SARG / CCMP1375 / SS120): valS (Q7V9I9)
- Prochlorococcus marinus subsp. pastoris (strain CCMP1986 / NIES-2087 / MED4): valS (Q7UZI3)
- Protochlamydia amoebophila (strain UWE25): valS (Q6MAM1)
- Pseudoalteromonas translucida (strain TAC 125): valS (Q3II73)
- Pseudomonas aeruginosa (strain ATCC 15692 / DSM 22644 / CIP 104116 / JCM 14847 / LMG 12228 / 1C / PRS 101 / PAO1): valS (Q9HXH0)
- Pseudomonas fluorescens (strain ATCC BAA-477 / NRRL B-23932 / Pf-5): valS (Q4KHT9)
- Pseudomonas putida (strain ATCC 47054 / DSM 6125 / CFBP 8728 / NCIMB 11950 / KT2440): valS (Q88P76)
- Pseudomonas savastanoi pv. phaseolicola (strain 1448A / Race 6) (Pseudomonas syringae pv. phaseolicola (strain 1448A / Race 6)): valS (Q48MF2)
- Pseudomonas syringae pv. syringae (strain B728a): valS (Q4ZXI0)
- Pseudomonas syringae pv. tomato (strain ATCC BAA-871 / DC3000): valS (Q887M3)
- Pseudothermotoga lettingae (strain ATCC BAA-301 / DSM 14385 / NBRC 107922 / TMO) (Thermotoga lettingae): valS (A8F8Q3)
- Psychrobacter arcticus (strain DSM 17307 / VKM B-2377 / 273-4): valS (Q4FQL0)
- Pyrobaculum aerophilum (strain ATCC 51768 / DSM 7523 / JCM 9630 / CIP 104966 / NBRC 100827 / IM2): valS (Q8ZVG2)
- Pyrococcus abyssi (strain GE5 / Orsay): valS (Q9UY55)
- Pyrococcus furiosus (strain ATCC 43587 / DSM 3638 / JCM 8422 / Vc1): valS (Q8U409)
- Pyrococcus horikoshii (strain ATCC 700860 / DSM 12428 / JCM 9974 / NBRC 100139 / OT-3): valS (O58052)
- Ralstonia nicotianae (strain ATCC BAA-1114 / GMI1000) (Ralstonia solanacearum): valS (Q8XX80)
- Rattus norvegicus (Rat): Vars1 (Q04462), Vars2 (Q6MG21)
- Rhizobium meliloti (strain 1021) (Ensifer meliloti) (Sinorhizobium meliloti): valS (Q92Q37)
- Rhizorhabdus wittichii (strain DSM 6014 / CCUG 31198 / JCM 15750 / NBRC 105917 / EY 4224 / RW1) (Sphingomonas wittichii): valS (A5V592)
- Rhodopirellula baltica (strain DSM 10527 / NCIMB 13988 / SH1): valS (Q7UXH9)
- Rhodopseudomonas palustris (strain ATCC BAA-98 / CGA009): valS (Q6N6N1)
- Rickettsia africae (strain ESF-5): valS (C3PLG3)
- Rickettsia akari (strain Hartford): valS (A8GPJ3)
- Rickettsia bellii (strain OSU 85-389): valS (A8GVS7)
- Rickettsia bellii (strain RML369-C): valS (Q1RJ74)
- Rickettsia canadensis (strain McKiel): valS (A8EZQ5)
- Rickettsia conorii (strain ATCC VR-613 / Malish 7): valS (Q92GR9)
- Rickettsia felis (strain ATCC VR-1525 / URRWXCal2) (Rickettsia azadi): valS (Q4UMX8)
- Rickettsia peacockii (strain Rustic): valS (C4K2L1)
- Rickettsia prowazekii (strain Madrid E): valS (Q9ZCN6)
- Rickettsia rickettsii (strain Iowa): valS (B0BUV1)
- Rickettsia rickettsii (strain Sheila Smith): valS (A8GTB4)
- Rickettsia typhi (strain ATCC VR-144 / Wilmington): valS (Q68W50)
- Ruegeria pomeroyi (strain ATCC 700808 / DSM 15171 / DSS-3) (Silicibacter pomeroyi): valS (Q5LP30)
- Saccharolobus solfataricus (strain ATCC 35092 / DSM 1617 / JCM 11322 / P2) (Sulfolobus solfataricus): valS (Q97ZK9)
- Saccharomyces cerevisiae (strain ATCC 204508 / S288c) (Baker's yeast): VAS1 (P07806)
- Salinispora arenicola (strain CNS-205): valS (A8LVI6)
- Salinispora tropica (strain ATCC BAA-916 / DSM 44818 / JCM 13857 / NBRC 105044 / CNB-440): valS (A4X0V0)
- Salmonella choleraesuis (strain SC-B67): valS (Q57GC5)
- Salmonella paratyphi A (strain ATCC 9150 / SARB42): valS (Q5PJB8)
- Salmonella typhi: valS (Q8Z118)
- Salmonella typhimurium (strain LT2 / SGSC1412 / ATCC 700720): valS (Q8ZK31)
- Schizosaccharomyces pombe (strain 972 / ATCC 24843) (Fission yeast): vas1 (O14160), vas2 (O75005)
- Shewanella oneidensis (strain ATCC 700550 / JCM 31522 / CIP 106686 / LMG 19005 / NCIMB 14063 / MR-1): valS (Q8EBS5)
- Shigella boydii serotype 4 (strain Sb227): valS (Q31TK0)
- Shigella dysenteriae serotype 1 (strain Sd197): valS (Q328S3)
- Shigella flexneri: valS (Q83IM5)
- Shigella sonnei (strain Ss046): valS (Q3YU91)
- Shouchella clausii (strain KSM-K16) (Alkalihalobacillus clausii): valS (Q5WEQ4)
- Solibacter usitatus (strain Ellin6076): valS (Q01PF1)
- Sphingomonas elodea: valS (Q7X2N3)
- Sphingopyxis alaskensis (strain DSM 13593 / LMG 18877 / RB2256) (Sphingomonas alaskensis): valS (Q1GUM2)
- Staphylococcus aureus (strain COL): valS (Q5HFA8)
- Staphylococcus aureus (strain JH1): valS (A6U2D1)
- Staphylococcus aureus (strain JH9): valS (A5ITI8)
- Staphylococcus aureus (strain MRSA252): valS (Q6GG42)
- Staphylococcus aureus (strain MSSA476): valS (Q6G8R2)
- Staphylococcus aureus (strain MW2): valS (Q7A0P4)
- Staphylococcus aureus (strain Mu3 / ATCC 700698): valS (A7X383)
- Staphylococcus aureus (strain Mu50 / ATCC 700699): valS (Q931Q1)
- Staphylococcus aureus (strain N315): valS (Q99TJ8)
- Staphylococcus aureus (strain NCTC 8325 / PS 47): valS (Q2FXR8)
- Staphylococcus aureus (strain Newman): valS (A6QHJ8)
- Staphylococcus aureus (strain USA300 / TCH1516): valS (A8Z2I4)
- Staphylococcus aureus (strain USA300): valS (Q2FG72)
- Staphylococcus aureus (strain bovine RF122 / ET3-1): valS (Q2YTA0)
- Staphylococcus carnosus (strain TM300): valS (B9DND4)
- Staphylococcus epidermidis (strain ATCC 12228 / FDA PCI 1200): valS (Q8CS83)
- Staphylococcus epidermidis (strain ATCC 35984 / DSM 28319 / BCRC 17069 / CCUG 31568 / BM 3577 / RP62A): valS (Q5HNN9)
- Staphylococcus haemolyticus (strain JCSC1435): valS (Q4L703)
- Staphylococcus saprophyticus subsp. saprophyticus (strain ATCC 15305 / DSM 20229 / NCIMB 8711 / NCTC 7292 / S-41): valS (Q49Y96)
- Stenotrophomonas maltophilia (strain K279a): valS (B2FMS2)
- Stenotrophomonas maltophilia (strain R551-3): valS (B4SJ70)
- Streptococcus agalactiae serotype III (strain NEM316): valS (Q8E6S0)
- Streptococcus agalactiae serotype Ia (strain ATCC 27591 / A909 / CDC SS700): valS (Q3K2S4)
- Streptococcus agalactiae serotype V (strain ATCC BAA-611 / 2603 V/R): valS (Q8E1B5)
- Streptococcus mutans serotype c (strain ATCC 700610 / UA159): valS (Q8DSL1)
- Streptococcus pneumoniae (strain ATCC BAA-255 / R6): valS (Q8DQU7)
- Streptococcus pneumoniae serotype 4 (strain ATCC BAA-334 / TIGR4): valS (Q97S45)
- Streptococcus pyogenes serotype M1: valS (Q99YS1)
- Streptococcus pyogenes serotype M18 (strain MGAS8232): valS (Q8P040)
- Streptococcus pyogenes serotype M28 (strain MGAS6180): valS (Q48SA4)
- Streptococcus pyogenes serotype M3 (strain ATCC BAA-595 / MGAS315): valS (P0DG64)
- Streptococcus pyogenes serotype M3 (strain SSI-1): valS (P0DG65)
- Streptococcus pyogenes serotype M6 (strain ATCC BAA-946 / MGAS10394): valS (Q5XAW8)
- Streptococcus thermophilus (strain ATCC BAA-250 / LMG 18311): valS (Q5M5J8)
- Streptococcus thermophilus (strain CNRZ 1066): valS (Q5M111)
- Streptomyces avermitilis (strain ATCC 31267 / DSM 46492 / JCM 5070 / NBRC 14893 / NCIMB 12804 / NRRL 8165 / MA-4680): valS (Q82CA3)
- Streptomyces coelicolor (strain ATCC BAA-471 / A3(2) / M145): valS (O06851)
- Sulfolobus acidocaldarius (strain ATCC 33909 / DSM 639 / JCM 8929 / NBRC 15157 / NCIMB 11770): valS (Q4J8X1)
- Sulfurisphaera tokodaii (strain DSM 16993 / JCM 10545 / NBRC 100140 / 7) (Sulfolobus tokodaii): valS (Q972A3)
- Sus scrofa (Pig): VARS2 (Q767M3)
- Symbiobacterium thermophilum (strain DSM 24528 / JCM 14929 / IAM 14863 / T): valS (Q67SJ2)
- Synechococcus sp. (strain ATCC 27144 / PCC 6301 / SAUG 1402/1) (Anacystis nidulans): valS (Q5N3J4)
- Synechocystis sp. (strain ATCC 27184 / PCC 6803 / Kazusa): valS (Q55522)
- Syntrophotalea carbinolica (strain DSM 2380 / NBRC 103641 / GraBd1) (Pelobacter carbinolicus): valS (Q3A253)
- Takifugu rubripes (Japanese pufferfish) (Fugu rubripes): vars1 (P49696)
- Thermobifida fusca (strain YX): valS (Q47NK0)
- Thermococcus kodakarensis (strain ATCC BAA-918 / JCM 12380 / KOD1) (Pyrococcus kodakaraensis (strain KOD1)): valS (Q5JGN7)
- Thermoplasma acidophilum (strain ATCC 25905 / DSM 1728 / JCM 9062 / NBRC 15155 / AMRC-C165): valS (Q9HM29)
- Thermoplasma volcanium (strain ATCC 51530 / DSM 4299 / JCM 9571 / NBRC 15438 / GSS1): valS (Q97CR9)
- Thermosynechococcus vestitus (strain NIES-2133 / IAM M-273 / BP-1): valS (Q8DIS8)
- Thermotoga maritima (strain ATCC 43589 / DSM 3109 / JCM 10099 / NBRC 100826 / MSB8): valS (Q9X2D7)
- Thermus thermophilus: valS (P96142)
- Thermus thermophilus (strain ATCC 27634 / DSM 579 / HB8): valS (Q5SJ45)
- Thermus thermophilus (strain ATCC BAA-163 / DSM 7039 / HB27): valS (Q72JG7)
- Thiobacillus denitrificans (strain ATCC 25259 / T1): valS (Q3SL86)
- Treponema denticola (strain ATCC 35405 / DSM 14222 / CIP 103919 / JCM 8153 / KCTC 15104): valS (Q73MZ2)
- Treponema pallidum (strain DSM 117211 / Nichols): valS (O83998)
- Trichomonas vaginalis: VALS (P46216)
- Tropheryma whipplei (strain TW08/27) (Whipple's bacillus): valS (Q83I17)
- Tropheryma whipplei (strain Twist) (Whipple's bacillus): valS (Q83G51)
- Ureaplasma parvum serovar 3 (strain ATCC 700970): valS (Q9PQM4)
- Vairimorpha ceranae (strain BRL01) (Microsporidian parasite) (Nosema ceranae): NCER_101032 (C4V924)
- Vibrio cholerae serotype O1 (strain ATCC 39315 / El Tor Inaba N16961): valS (Q9KP73)
- Vibrio parahaemolyticus serotype O3:K6 (strain RIMD 2210633): valS (Q87LG6)
- Vibrio vulnificus (strain CMCP6): valS (Q8DCE7)
- Vibrio vulnificus (strain YJ016): valS (Q7MHG1)
- Wigglesworthia glossinidia brevipalpis: valS (Q8D294)
- Wolbachia pipientis wMel: valS (Q73HS9)
- Wolbachia sp. subsp. Brugia malayi (strain TRS): valS (Q5GRK0)
- Wolinella succinogenes (strain ATCC 29543 / DSM 1740 / CCUG 13145 / JCM 31913 / LMG 7466 / NCTC 11488 / FDC 602W) (Vibrio succinogenes): valS (Q7M8H7)
- Xanthomonas campestris pv. campestris (strain 8004): valS (Q4UQP3)
- Xanthomonas campestris pv. campestris (strain ATCC 33913 / DSM 3586 / NCPPB 528 / LMG 568 / P 25): valS (Q8PCR7)
- Xanthomonas campestris pv. campestris (strain B100): valS (B0RVI4)
- Xanthomonas citri pv. citri (strain 306): valS (Q8PGQ7)
- Xanthomonas euvesicatoria pv. vesicatoria (strain 85-10) (Xanthomonas campestris pv. vesicatoria): valS (Q3BP98)
- Xanthomonas oryzae pv. oryzae (strain KACC10331 / KXO85): valS (Q5H4N5)
- Xanthomonas oryzae pv. oryzae (strain MAFF 311018): valS (Q2P7G5)
- Xanthomonas oryzae pv. oryzae (strain PXO99A): valS (B2SPF0)
- Xylella fastidiosa (strain 9a5c): valS (Q9PH12)
- Xylella fastidiosa (strain M12): valS (B0U1L1)
- Xylella fastidiosa (strain M23): valS (B2I6K9)
- Xylella fastidiosa (strain Temecula1 / ATCC 700964): valS (Q87F36)
- Yersinia pestis: valS (Q8ZBH1)
- Yersinia pseudotuberculosis serotype I (strain IP32953): valS (Q66F11)
- Zymomonas mobilis subsp. mobilis (strain ATCC 31821 / ZM4 / CP4): valS (Q5NLA8)
